EC 2.4.1.109: dolichyl-phosphate-mannose-protein mannosyltransferase (BRENDA) (part 1 of 4)
Reaction: dolichyl D-mannosyl phosphate + protein = dolichyl phosphate + O-D-mannosylprotein
Class: Transferases > Glycosyltransferases > Hexosyltransferases
Synonyms: AapmtA, AfPmt1p, AnPmtA, AnPmtB, AnPmtC, dolichol phosphomannose-protein mannosyltransferase, dolichyl phosphate-mannose:protein O-mannosyltransferase, dolichyl-phosphate-mannose--protein mannosyltransferase 1, dolichyl-phosphate-mannose--protein mannosyltransferase 2, dolichyl-phosphate-mannose--protein mannosyltransferase 4, dolichyl-phosphate-mannose-protein mannosyltransferase, dolichyl-phosphate-mannose-protein mannosyltransferase 1, dolichyl-phosphate-mannose-protein mannosyltransferase 2, Drosophila O-mannosyltransferase Rotated Abdomen, Drosophila O-mannosyltransferase Twisted, HpPmt1p, mannosyltransferase, dolichol phosphomannose-protein, More, O-glycoside mannosyltransferase, O-mannosyltransferase, O-mannosyltransferase 1, ogm1, ogm2, ogm4, Oma1, Oma2, Oma4, Omg1, Omg2, Omg4, PMT, PMT1, Pmt1A, Pmt1D, Pmt1p, Pmt1p-Pmt2p, PMT2, Pmt2A, Pmt2D, Pmt2p, PMT3, PMT4, Pmt4A, Pmt4D, Pmt4p, PMT5, Pmt5p, Pmt6, PMT7, PmtA, pmtB, pmtC, PMTI, POMT1, POMT2, protein mannosyltransferase, protein mannosyltransferases, protein O-D-mannosyltransferase, protein O-mannosyl-transferase 1, protein O-mannosyl-transferase 2, protein O-mannosyltransferase, protein O-mannosyltransferase 1, protein O-mannosyltransferase 2, protein O-mannosyltransferase A, protein O-mannosyltransferase Pmt4, protein O-mannosyltransferases 1, protein O-mannosyltransferases 2, protein-O-mannosyltransferase-1, protein-Omannosyltransferase, RT, sPOMT2, tPOmt2, TW, Um05433, Um10749, Um11220
KEGG pathways: Other types of O-glycan biosynthesis
MetaCyc pathways: protein O-mannosylation I (yeast); protein O-mannosylation II (mammals, core M1 and core M2); protein O-mannosylation III (mammals, core M3)

Protein:
- Saccharomyces cerevisiae, Saccharomyces cerevisiae BY4743, Candida albicans, Aspergillus nidulans, Drosophila melanogaster, Homo sapiens, Schizosaccharomyces pombe, Ogataea minuta, Cryptococcus neoformans, Mycobacterium tuberculosis, Aspergillus fumigatus, Bos taurus, Canis lupus familiaris, Equus caballus, Felis catus, Mus musculus, Drosophila sp. (in: flies) [Babczinski 1980, Palamarczyk 1980, Strahl-Bolsinger 1991, Lorenz 1992, Hendershot 2002, Arroyo-Flores 2004, Oka 2004, Peltroche-Llacsahuanga 2006, Lyalin 2006, Manya 2007, Prill 2005, Willer 2005, Kuroda 2008, Lengeler 2008, Zhou 2007, Lommel 2008, Haines 2007, Goto 2009, Nakamura 2010, Manya 2009, Akasaka-Manya 2011, Lommel 2011, Goder 2011, Lommel 2010b]
- 2005 E; Candida albicans, Candida albicans 2005 E [Weston 1993]
- C-mannosylating enzyme; Rattus norvegicus [Doucey 1998]
- fungal plant pathogen; Ustilago maydis [Fernandez-Alvarez 2010]
- gene PMT1; Saccharomyces cerevisiae [Dotson 1995]
- gene PMT1; enzyme form other than PMT1; Saccharomyces cerevisiae [Gentzsch 1995b]
- gene PMT1; gene PMT2; Saccharomyces cerevisiae [Gentzsch 1995a, Girrbach 2000]
- genes PMT1-6; Saccharomyces cerevisiae [Gentzsch 1997]
- maize smut fungus causes tumor formation in Zea mays, strains FB1, FB2 strains, AB33, and AB34; Ustilago maydis [Fernandez-Alvarez 2009]
- serotype A, wild-type strain H99, human fungal pathogen, strain used for pathogenesis experiments; Cryptococcus neoformans var. grubii [Willger 2009]
- strain ATCC 26555; Candida albicans [Arroyo-Flores 1995]
- ANIA_04761 (Q5B3W9), ANIA_01459 (Q5BDC1), pmtA (Q96WN5) (ANIA_04761 (Q5B3W9): wild-type strain A850 (gene templates and control), and deletion mutants; ANIA_01459 (Q5BDC1): wild-type strain A850 (gene templates and control), and deletion mutants; pmtA (Q96WN5): wild-type strain A850 (gene templates and control), and deletion mutants); Aspergillus nidulans [Kriangkripipat 2009]
- BBA_07762 (J5JB66); Beauveria bassiana, Beauveria bassiana ARSEF 2860 [He 2017]
- CNJ01930 (Q5KAF1), CND06150 (Q5KHK5), CND01240 (Q5KIZ1) (CNJ01930 (Q5KAF1): serotype D, wild-type strain JEC21 and JEC21, human fungal pathogen, strain used for pathogenesis experiments; CND06150 (Q5KHK5): serotype D, wild-type strain JEC21 and JEC21, human fungal pathogen, strain used for pathogenesis experiments; CND01240 (Q5KIZ1): serotype D, wild-type strain JEC21 and JEC21, human fungal pathogen, strain used for pathogenesis experiments); Cryptococcus neoformans var. neoformans [Willger 2009]
- ogm1 (O13898), ogm4 (O42933), ogm2 (Q9C100); Schizosaccharomyces pombe [Tanaka 2005, Lengeler 2008]
- PAS_chr2-1_0212 (C4QZZ6), PAS_chr2-1_0256 (C4R044) (PAS_chr2-1_0212 (C4QZZ6): formerly Pichia pastoris, several strains, gene PAS_chr2-1_0212, isozyme PMT1; PAS_chr2-1_0256 (C4R044): formerly Pichia pastoris, several strains, gene PAS_chr2-1_0256, isozyme PMT2); Komagataella pastoris, Komagataella pastoris GS115 [Nett 2013]
- PMT1 (O74189), PMT4 (Q59X23), PMT2 (Q5ADM9), PMT6 (Q9UVB5) (PMT4 (Q59X23): putative; PMT2 (Q5ADM9): putative); Candida albicans [Rouabhia 2005]
- PMT1 (O74189), PMT4 (Q59X23), PMT5 (Q5ACU3), PMT2 (Q5ADM9), PMT6 (Q9UVB5); Candida albicans [Lengeler 2008]
- PMT1 (P33775); Saccharomyces cerevisiae [Loibl 2013]
- PMT1 (Q66VU5); Ogataea angusta [Agaphonov 2005]
- PMT2 (P31382) (gene PMT1; enzyme form other than PMT2; PMT2 (P31382): PMT2); Saccharomyces cerevisiae [Lussier 1995]
- PMT2 (P31382), PMT1 (P33775), PMT6 (P42934), PMT4 (P46971), PMT3 (P47190), PMT5 (P52867), PMT7 (Q06644); Saccharomyces cerevisiae [Lengeler 2008]
- PMT2 (P31382), PMT1 (P33775), PMT6 (P42934), PMT4 (P46971), PMT3 (P47190), PMT5 (P52867), PMT7 (Q06644) (PMT2 (P31382): PMT2; PMT1 (P33775): gene PMT1; PMT6 (P42934): gene PMT6; PMT4 (P46971): gene PMT4; PMT3 (P47190): gene PMT3; PMT5 (P52867): gene PMT5; PMT7 (Q06644): gene PMT7); Saccharomyces cerevisiae [Gentzsch 1996]
- PMT4 (A3E242); Cryptococcus neoformans [Olson 2007]
- PMT4 (P46971), PMT3 (P47190) (gene PMT1; gene PMT2; PMT4 (P46971): gene PMT4; PMT3 (P47190): gene PMT3); Saccharomyces cerevisiae [Immervoll 1995]
- pmtA (Q96VV1); Aspergillus awamori [Oka 2005]
- POMT1 (Q9Y6A1); Homo sapiens [Snoei 2009]
- POMT1 (Q9Y6A1) (one patient with limb girdle muscular dystrophy 2K, one patient with Walker-Warburg syndrome); Homo sapiens [Lommel 2010a]
- Pomt2 (Q14U74), Pomt1 (Q99PR0); Rattus norvegicus [Manya 2006]
- POMT2 (Q9UKY4), POMT1 (Q9Y6A1); Homo sapiens [Manya 2008, Messina 2008]
- Q6R3M9; Trichoderma reesei [Gorka-Niec 2008]

Reaction and mechanism:
- dolichyl beta-D-mannosyl phosphate + L-threonyl-[protein] = dolichyl phosphate + 3-O-(alpha-D-mannosyl)-L-threonyl-[protein] (structure-function analysis); Saccharomyces cerevisiae [Girrbach 2000]

Natural substrates and products:
- Afpmt1 acts as an O-mannosyltransferase. Characterization of the DELTAAfpmt1 mutant shows that a lack of AfPmt1p results in sensitivity to elevated temperature and defects in growth and cell wall integrity, thereby affecting cell morphology, conidium formation, and germination. In a mouse model, Afpmt1 is not required for the virulence of Aspergillus fumigatus; Aspergillus fumigatus [Zhou 2007]
- O-mannosylation of specific secretory proteins of the bacterial pathogen Mycobacterium tuberculosis contributes significantly to virulence; Mycobacterium tuberculosis [Lengeler 2008]
- O-mannosylation of specific secretory proteins of the human fungal pathogen Candida albicans contributes significantly to virulence; Candida albicans [Lengeler 2008]
- O-mannosylation of specific secretory proteins of the human fungal pathogen Candida albicans contributes significantly to virulence. PMT2 is essential for growth. Loss of a single PMT2 allele already sufficed to significantly retarded growth; Candida albicans [Lengeler 2008]
- PMT2 is essential for growth; Candida albicans [Prill 2005]
- PMT4 is required for full virulence of Candida albicans; Candida albicans [Prill 2005]
- PMT5 does not make a significant contribution to virulence; Candida albicans [Prill 2005]
- although the improved secretion of the protein by suppression of O mannosylation might not be a general phenomenon, the suppression of O mannosylation could be beneficial for the production of proteins forming either homomeric or heteromeric complexes through their hydrophobic interaction in yeast; Ogataea minuta [Kuroda 2008]
- defective mutants are used to investigate the substrate specificities of PMT1-4,6 in vivo; Saccharomyces cerevisiae [Gentzsch 1997]
- protein O-mannosyltransferase isoforms regulate biofilm formation in Candida albicans; Candida albicans [Peltroche-Llacsahuanga 2006]
- protein mannosyltransferases (Pmt proteins Pmt1p, Pmt2p, Pmt4p, Pmt5p, and Pmt6p) initiate O mannosylation of secretory proteins. Virulence of the fungal pathogen Candida albicans requires the five isoforms of protein mannosyltransferases. The importance of individual Pmt isoforms may differ in specific host niches; Candida albicans [Rouabhia 2005]
- additional information; comment, then products: disruption of the pmt1 gene decreased protein secretion but has no effect on glycosylation of secreted proteins. PMTI protein O-mannosyltranferase does not take part in glycosylation of these proteins (not stated); Trichoderma reesei [Gorka-Niec 2008]
- dolichyl beta-D-mannosyl phosphate + L-seryl-[protein] -> dolichyl phosphate + 3-O-(alpha-D-mannosyl)-L-seryl-[protein]; Beauveria bassiana, Beauveria bassiana ARSEF 2860 [He 2017]
- dolichyl beta-D-mannosyl phosphate + L-threonyl-[protein] -> dolichyl phosphate + 3-O-(alpha-D-mannosyl)-L-threonyl-[protein]; Beauveria bassiana, Beauveria bassiana ARSEF 2860 [He 2017]
- dolichyl phosphate D-mannose + alpha-dystroglycan -> dolichyl phosphate + O-D-mannosyl-[alpha-dystroglycan] (in vitro asssay with both enzyme isoforms (RT and TW), 20 mM Tris, pH 8.0, mercaptoethanol, EDTA, n-octyl-beta-D-thioglucoside, sugar donor is tritium-labeled, alpha-dystroglycan isoform C contains mucin-type domain that is target of O-mannose modifications in mammals, high grade of O-mannosylation, A isoform without noticeable O-mannosylation, rabbit alpha-dystroglycan as positive control shows lower O-mannosylation); Drosophila melanogaster [Nakamura 2010]
- dolichyl phosphate D-mannose + glucoamylase I -> dolichyl phosphate + O-D-mannosyl glucoamylase I (the AaPmtA protein is involved in the formation of the normal cell wall. AaPmtA protein is responsible for the transfer of mannose to glucoamylase I); Aspergillus awamori [Oka 2005]
- dolichyl phosphate D-mannose + protein -> dolichyl phosphate + O-D-mannosylprotein; Candida albicans, Saccharomyces cerevisiae, Cryptococcus neoformans var. neoformans, Cryptococcus neoformans var. grubii [Arroyo-Flores 1995, Dotson 1995, Gentzsch 1995a, Gentzsch 1995b, Lussier 1995, Girrbach 2000, Willger 2009]
- dolichyl phosphate D-mannose + protein -> dolichyl phosphate + O-D-mannosylprotein (O-glycosylation initiated by Ogm proteins plays crucial physiological roles and can serve as a sorting determinant for protein transport of membrane glycoproteins. None of the ogm genes is found to be essential); Schizosaccharomyces pombe [Tanaka 2005]
- dolichyl phosphate D-mannose + protein -> dolichyl phosphate + O-D-mannosylprotein (O-glycosylation initiated by Ogm proteins plays crucial physiological roles and can serve as a sorting determinant for protein transport of membrane glycoproteins. None of the ogm genes is found to be essential. ogm4D mutants differ morphologically from wild type and exhibit defects in sexual agglutination); Schizosaccharomyces pombe [Tanaka 2005]
- dolichyl phosphate D-mannose + protein -> dolichyl phosphate + O-D-mannosylprotein (O-glycosylation initiated by Ogm proteins plays crucial physiological roles and can serve as a sorting determinant for protein transport of membrane glycoproteins. While none of the ogm genes is found to be essential, ogm1D mutants differ morphologically from wildtype and exhibit defects in sexual agglutination. O-glycosylation of chitinase from Saccharomyces cerevisiae is decreased in ogm1D cells); Schizosaccharomyces pombe [Tanaka 2005]
- dolichyl phosphate D-mannose + protein -> dolichyl phosphate + O-D-mannosylprotein (acceptor substrate specificities of PMT1-4,6); Saccharomyces cerevisiae [Gentzsch 1997]
- dolichyl phosphate D-mannose + protein -> dolichyl phosphate + O-D-mannosylprotein (acceptor substrates: secretory proteins); Saccharomyces cerevisiae [Gentzsch 1996]
- dolichyl phosphate D-mannose + protein -> dolichyl phosphate + O-D-mannosylprotein (catalyzes the initial step of O-mannosyl glycan biosynthesis); Homo sapiens [Manya 2007]
- dolichyl phosphate D-mannose + protein -> dolichyl phosphate + O-D-mannosylprotein (central role for Pmt4-mediated protein O-mannosylation in growth, cell wall integrity, and virulence of Cryptococcus neoformans); Cryptococcus neoformans [Olson 2007]
- dolichyl phosphate D-mannose + protein -> dolichyl phosphate + O-D-mannosylprotein (production of cell-wall mannoproteins); Saccharomyces cerevisiae, Candida albicans, Candida albicans 2005 E [Babczinski 1980, Palamarczyk 1980, Immervoll 1995, Weston 1993, Strahl-Bolsinger 1991, Lorenz 1992, Gentzsch 1996]
- dolichyl phosphate D-mannose + protein -> dolichyl phosphate + O-D-mannosylprotein (protein O-mannosylation is crucial for cell wall integrity, septation and viability); Schizosaccharomyces pombe [Willer 2005]
- dolichyl phosphate D-mannose + protein -> dolichyl phosphate + O-D-mannosylprotein (role of O-glycosylation in the control of folding of secretory proteins in the endoplasmic reticulum); Ogataea angusta [Agaphonov 2005]
- dolichyl phosphate D-mannose + protein Aga2 -> dolichyl phosphate + O-D-mannosylprotein Aga2 (activity is not affected by disruption mutations of PMT1-4); Saccharomyces cerevisiae [Gentzsch 1997]
- dolichyl phosphate D-mannose + protein Aga2 -> dolichyl phosphate + O-D-mannosylprotein Aga2 (i.e. small-agglutinin); Saccharomyces cerevisiae [Gentzsch 1997]
- dolichyl phosphate D-mannose + protein Aga2 -> dolichyl phosphate + O-D-mannosylprotein Aga2 (protein is located at the cell surface); Saccharomyces cerevisiae [Gentzsch 1997]
- dolichyl phosphate D-mannose + protein AN5660; comment, then products: the un-glycosylated 32 kDa protein is an ortholog of Wsc family proteins in Saccharomyces cerevisiae, these proteins serve as sensors of stress, such as high temperature and cell wall-perturbing chemicals dolichyl phosphate + O-D-mannosylprotein AN5660 (not stated); Aspergillus nidulans [Kriangkripipat 2009]
- dolichyl phosphate D-mannose + protein Bar1 -> dolichyl phosphate + O-D-mannosylprotein Bar1 (PMT1 and PMT2, not PMT3 and PMT4); Saccharomyces cerevisiae [Gentzsch 1997]
- dolichyl phosphate D-mannose + protein Bar1 -> dolichyl phosphate + O-D-mannosylprotein Bar1 (protein is located in the medium); Saccharomyces cerevisiae [Gentzsch 1997]
- dolichyl phosphate D-mannose + protein chitinase 1 -> dolichyl phosphate + O-D-mannosylprotein chitinase 1 (PMT1); Saccharomyces cerevisiae [Girrbach 2000]
- dolichyl phosphate D-mannose + protein chitinase 1 -> dolichyl phosphate + O-D-mannosylprotein chitinase 1 (PMT1, PMT4, PMT6 and especially PMT2, not PMT3); Saccharomyces cerevisiae [Gentzsch 1997]
- dolichyl phosphate D-mannose + protein chitinase 1 -> dolichyl phosphate + O-D-mannosylprotein chitinase 1 (protein is located in the cell wall and medium); Saccharomyces cerevisiae [Gentzsch 1997]
- dolichyl phosphate D-mannose + protein Ggp1/Gas1 -> dolichyl phosphate + O-D-mannosylprotein Ggp1/Gas1 (PMT4 and PMT6, not PMT1-3); Saccharomyces cerevisiae [Gentzsch 1997]
- dolichyl phosphate D-mannose + protein Ggp1/Gas1 -> dolichyl phosphate + O-D-mannosylprotein Ggp1/Gas1 (protein is located at the cell surface); Saccharomyces cerevisiae [Gentzsch 1997]
- dolichyl phosphate D-mannose + protein Kex2 -> dolichyl phosphate + O-D-mannosylprotein Kex2 (PMT4, not PMT1-3); Saccharomyces cerevisiae [Gentzsch 1997]
- dolichyl phosphate D-mannose + protein Kex2 -> dolichyl phosphate + O-D-mannosylprotein Kex2 (protein is located in the Golgi apparatus); Saccharomyces cerevisiae [Gentzsch 1997]
- dolichyl phosphate D-mannose + protein Kre9 -> dolichyl phosphate + O-D-mannosylprotein Kre9 (mainly PMT1 and PMT2, not PMT3 and PMT4); Saccharomyces cerevisiae [Gentzsch 1997]
- dolichyl phosphate D-mannose + protein Kre9 -> dolichyl phosphate + O-D-mannosylprotein Kre9 (protein is located in the Golgi apparatus); Saccharomyces cerevisiae [Gentzsch 1997]
- dolichyl phosphate D-mannose + protein Pir2/hsp150 -> dolichyl phosphate + O-D-mannosylprotein Pir2/hsp150 (PMT1); Saccharomyces cerevisiae [Girrbach 2000]
- dolichyl phosphate D-mannose + protein Pir2/hsp150 -> dolichyl phosphate + O-D-mannosylprotein Pir2/hsp150 (PMT1, PMT2, and to some extent PMT4, not PMT3); Saccharomyces cerevisiae [Gentzsch 1997]
- dolichyl phosphate D-mannose + protein Pir2/hsp150 -> dolichyl phosphate + O-D-mannosylprotein Pir2/hsp150 (protein is located in the medium); Saccharomyces cerevisiae [Gentzsch 1997]
- dolichyl phosphate D-mannose + ribonuclease 2 -> dolichyl phosphate + ribonuclease 2-D-mannose (C-mannosylation activity); Rattus norvegicus [Doucey 1998]
- dolichyl phosphate D-mannose + ribonuclease 2 -> dolichyl phosphate + ribonuclease 2-D-mannose (biosynthetic pathway); Rattus norvegicus [Doucey 1998]

Substrates and products:
- PMT1 and PMT2 function as a complex; Saccharomyces cerevisiae [Gentzsch 1995a, Gentzsch 1997]
- PMT3 behaves as a dolichyl-phosphate-mannose-glycolipid alpha-mannosyltransferase, EC 2.4.1.130; Saccharomyces cerevisiae [Immervoll 1995]
- PMT3: no clearly determined dolichyl-phosphate-mannose-protein mannosyltransferase activity; Saccharomyces cerevisiae [Gentzsch 1997]
- PMT4 and PMT6 probably function as an active dimer; Saccharomyces cerevisiae [Gentzsch 1997]
- protein O-mannosyltransferases 1 and 2 are required to maintain integrity of Drosophila larval muscles; Drosophila sp. (in: flies) [Haines 2007]
- disruption of the pmt1 gene decreased protein secretion but has no effect on glycosylation of secreted proteins. PMTI protein O-mannosyltranferase does not take part in glycosylation of these proteins; products: (not stated); Trichoderma reesei [Gorka-Niec 2008]
- dolichyl beta-D-mannosyl phosphate + biotin-Tyr-Leu-Ala-Val-NH2 -> ?; Candida albicans [Weston 1993]
- dolichyl beta-D-mannosyl phosphate + L-threonyl-[protein] -> dolichyl phosphate + 3-O-(alpha-D-mannosyl)-L-threonyl-[protein] (substrates used are Dol-P-[3H]mannose and 3.5 mM acceptor peptide Ac-YATAV-NH2); Beauveria bassiana, Beauveria bassiana ARSEF 2860 [He 2017]
- dolichyl beta-D-mannosyl phosphate + synthetic peptide based on a mucin-like domain in alpha-dystroglycan -> ?; Homo sapiens [Manya 2007]
- dolichyl D-mannosyl phosphate + YATAVK-Btn -> dolichyl phosphate + O-D-mannosyl-YATAVK-Btn (photocross-linking reaction based on the peptide YATAVK-Btn that serves as in vitro mannosyl acceptor substrate of Pmt1p/Pmt2p and is O -mannosylated to a similar extent as the known acceptor peptide AcNH-YATAV-CONH2); Saccharomyces cerevisiae [Loibl 2013]
- dolichyl phosphate D-mannose + Ac-Ala-Thr-Ala-NH2 -> dolichyl phosphate + O-D-mannosyl-Ac-Ala-Thr-Ala-NH2; Candida albicans [Weston 1993]
- dolichyl phosphate D-mannose + Ac-Tyr-Ala-Thr-Ala-Val-NH2 -> dolichyl phosphate + O-D-mannosyl-Ac-Tyr-Ala-Thr-Ala-Val-NH2; Candida albicans [Weston 1993]
- dolichyl phosphate D-mannose + Ac-Tyr-Ala-Thr-Ala-Val-NH2 -> dolichyl phosphate + O-D-mannosyl-Ac-Tyr-Ala-Thr-Ala-Val-NH2 (PMT1); Saccharomyces cerevisiae [Girrbach 2000]
- dolichyl phosphate D-mannose + Ac-Tyr-Ala-Thr-Ala-Val-NH2 -> dolichyl phosphate + O-D-mannosyl-Ac-Tyr-Ala-Thr-Ala-Val-NH2 (PMT1 transfers preferably to the threonine and valine residues, the additional enzyme form prefers the serine residue, both depending on the sequence of the acceptor substrate peptide); Saccharomyces cerevisiae [Gentzsch 1995b]
- dolichyl phosphate D-mannose + Ac-Tyr-Ala-Thr-Ala-Val-NH2 => dolichyl phosphate + O-D-mannosyl-Ac-Tyr-Ala-Thr-Ala-Val-NH2 (recombinant yeast overproducing PMT1 and PMT2); Saccharomyces cerevisiae [Gentzsch 1995a]
- dolichyl phosphate D-mannose + Ac-Tyr-Asn-Pro-Thr-Ser-Val-NH2 -> dolichyl phosphate + O-D-mannosyl-Ac-Tyr-Asn-Pro-Thr-Ser-Val-NH2; Candida albicans, Candida albicans 2005 E, Saccharomyces cerevisiae [Weston 1993, Lussier 1995]
- dolichyl phosphate D-mannose + Ac-Tyr-Asn-Pro-Thr-Ser-Val-NH2 => dolichyl phosphate + O-D-mannosyl-Ac-Tyr-Asn-Pro-Thr-Ser-Val-NH2; Saccharomyces cerevisiae [Gentzsch 1995a]
- dolichyl phosphate D-mannose + AcSSSSSNH2 -> dolichyl phosphate + O-D-mannosyl-AcSSSSSNH2 (PMT1-3, PMT5, PMT6, not PMT4); Saccharomyces cerevisiae [Gentzsch 1997]
- dolichyl phosphate D-mannose + AcSSSSSNH2 => dolichyl phosphate + O-D-mannosyl-AcSSSSSNH2; Saccharomyces cerevisiae [Gentzsch 1995a]
- dolichyl phosphate D-mannose + alpha-dystroglycan glutathione-S-transferase fusion protein -> dolichyl phosphate + O-D-mannosyl-[alpha-dystroglycan] (sugar donor tritium-labeled); Homo sapiens [Lommel 2010a]
- dolichyl phosphate D-mannose + Asn-Ala-Thr-Val-dinitrophenyl -> dolichyl phosphate + O-D-mannosyl-Asn-Ala-Thr-Val-dinitrophenyl; Saccharomyces cerevisiae [Palamarczyk 1980]
- dolichyl phosphate D-mannose + biotin-Tyr-Ala-Thr-Ala-Val-NH2 -> dolichyl phosphate + O-D-mannosyl-N-biotinyl-Tyr-Ala-Thr-Ala-Val-NH2; Candida albicans, Saccharomyces cerevisiae [Weston 1993, Dotson 1995]
- dolichyl phosphate D-mannose + biotin-Tyr-Pro-Thr-Ala-Val-NH2 -> dolichyl phosphate + O-D-mannosyl-N-biotinyl-Tyr-Pro-Thr-Ala-Val-NH2; Candida albicans [Weston 1993]
- dolichyl phosphate D-mannose + biotin-Tyr-Thr-Ala-Val-NH2 -> dolichyl phosphate + O-D-mannosyl-N-biotinyl-Tyr-Thr-Ala-Val-NH2; Candida albicans [Weston 1993]
- dolichyl phosphate D-mannose + Gas1p -> dolichyl phosphate + O-D-mannosyl-Gas1p; Saccharomyces cerevisiae [Goder 2011]
- dolichyl phosphate D-mannose + glucoamylase I -> dolichyl phosphate + O-D-mannosyl glucoamylase I; Aspergillus awamori [Oka 2005]
- dolichyl phosphate D-mannose + glucoamylase I -> dolichyl phosphate + O-D-mannosyl-[glucoamylase] (extracellular Aspergillus awamori protein as reporter for glycosylation measurements, underglycosylation upon AnpmtA, AnpmtB, and AnpmtC diruption); Aspergillus nidulans [Goto 2009]
- dolichyl phosphate D-mannose + glutathione-S-transferase fusion alpha-dystroglycan -> dolichyl phosphate + O-D-mannosyl-[alpha-dystroglycan] (tritium-labeled sugar donor, 20 mM Tris-HCl, pH 8.0, 2-mercaptoethanol, EDTA, n-octyl-beta-D-thiogucoside, 22°C); Homo sapiens [Manya 2009]
- dolichyl phosphate D-mannose + glutathione-S-transferase fusion alpha-dystroglycan -> dolichyl phosphate + O-D-mannosyl-[glutathione-S-transferase fusion alpha-dystroglycan]; Homo sapiens [Akasaka-Manya 2011]
- dolichyl phosphate D-mannose + glutathione-S-transferase fusion alpha-dystroglycan -> dolichyl phosphate + O-D-mannosyl-glutathione-S-transferase fusion alpha-dystroglycan; Homo sapiens, Mus musculus [Manya 2009, Lommel 2010b]
- dolichyl phosphate D-mannose + human ribonuclease 2 -> dolichyl phosphate + human ribonuclease 2-D-mannose (C-mannosylation activity; product: D-mannose is bound at Trp7 forming a C-C linkage); Rattus norvegicus [Doucey 1998]
- dolichyl phosphate D-mannose + human ribonuclease 2 -> dolichyl phosphate + human ribonuclease 2-D-mannose (no C-mannosylation activity of Trp7 when Trp10 is exchanged for Ala in the acceptor substrate; product: D-mannose is bound at Trp7 forming a C-C linkage); Rattus norvegicus [Doucey 1998]
- dolichyl phosphate D-mannose + human ribonuclease 2 -> dolichyl phosphate + human ribonuclease 2-D-mannose (recombinant wild-type RNase from E. coli is no substrate; product: D-mannose is bound at Trp7 forming a C-C linkage); Rattus norvegicus [Doucey 1998]
- dolichyl phosphate D-mannose + human ribonuclease 2 -> dolichyl phosphate + human ribonuclease 2-D-mannose (whole protein or N-terminal dodecapeptide containing Trp7; product: D-mannose is bound at Trp7 forming a C-C linkage); Rattus norvegicus [Doucey 1998]
- dolichyl phosphate D-mannose + Lys-Pro-Ser-Gly-Tyr -> dolichyl phosphate + O-D-mannosyl-Lys-Pro-Ser-Gly-Tyr; Saccharomyces cerevisiae [Strahl-Bolsinger 1991]
- dolichyl phosphate D-mannose + Lys-Pro-Thr-Gly-Tyr -> dolichyl phosphate + O-D-mannosyl-Lys-Pro-Thr-Gly-Tyr; Saccharomyces cerevisiae [Strahl-Bolsinger 1991]

References:
[Babczinski 1980] Babczinski, P.; Haselbeck, A.; Tanner, W. Yeast mannosyl transferases requiring dolichyl phosphate and dolichyl phosphate mannose as substrate. Partial purification and characterization of the solubilized enzyme (1980), Eur. J. Biochem., 105, 509-515.
[Palamarczyk 1980] Palamarczyk, G.; Lehle, L.; Mankowski, T.; Chojnacki, T.; Tanner, W. Specificity of solubilized yeast glycosyl transferases for polyprenyl derivatives (1980), Eur. J. Biochem., 105, 517-523.
[Arroyo-Flores 1995] Arroyo-Flores, B.L.; Calvo-Mendez, C.; Flores-Carreon, A.; Lopez-Romero, E. Biosynthesis of glycoproteins in Candida albicans: activity of dolichol phosphate mannose synthase and protein mannosylation in a mixed membrane fraction (1995), Microbiology, 141, 2289-2294.
[Immervoll 1995] Immervoll, T.; Gentzsch, M.; Tanner, W. PMT3 and PMT4, two new members of the protein-O-mannosyltransferase gene family of Saccharomyces cerevisiae (1995), Yeast, 11, 1345-1351.
[Weston 1993] Weston, A.; Nassau, P.M.; Henley, C.; Marriott, M.S. Protein O-mannosylation in Candida albicans. Determination of the amino acid sequences of peptide acceptors for protein O-mannosyltransferase (1993), Eur. J. Biochem., 215, 845-849.
[Strahl-Bolsinger 1991] Strahl-Bolsinger, S.; Tanner, W. Protein O-glycosylation in Saccharomyces cerevisiae. Purification and characterization of the dolichyl-phosphate-D-mannose-protein O-D-mannosyltransferase (1991), Eur. J. Biochem., 196, 185-190.
[Lorenz 1992] Lorenz, C.; Strahl-Bolsinger, S.; Ernst, J.F. Specific in vitro O-glycosylation of human granulocyte-macrophage colony-stimulating-factor-derived peptides by O-glycosyltransferases of yeast and rat liver cells (1992), Eur. J. Biochem., 205, 1163-1167.
[Dotson 1995] Dotson, S.B.; Rush, J.S.; Ricketts, A.D.; Waechter, C.J. Mannosylphosphoryldolichol-mediated O-mannosylation of yeast glycoproteins: stereospecificity and recognition of the alpha-isoprene unit by a purified mannosyltransferase (1995), Arch. Biochem. Biophys., 316, 773-779.
[Gentzsch 1995a] Gentzsch, M.; Immervoll, T.; Tanner, W. Protein O-glycosylation in Saccharomyces cerevisiae: the protein O-mannosyltransferases Pmt1p and Pmt2p function as heterodimer (1995), FEBS Lett., 377, 128-130.
[Gentzsch 1995b] Gentzsch, M.; Strahl-Bolsinger, S.; Tanner, W. A new Dol-P-Man:protein O-D-mannosyltransferase activity from Saccharomyces cerevisiae (1995), Glycobiology, 5, 77-82.
[Lussier 1995] Lussier, M.; Gentzsch, M.; Sdicu, A.M.; Bussey, H.; Tanner, W. Protein O-glycosylation in yeast. The PMT2 gene specifies a second protein O-mannosyltransferase that functions in addition to the PMT-1 encoded activity (1995), J. Biol. Chem., 270, 2770-2775.
[Gentzsch 1996] Gentzsch, M.; Tanner, W. The PMT gene family: protein O-glycosylation in Saccharomyces cerevisiae is vital (1996), EMBO J., 15, 5752-5759.
[Gentzsch 1997] Gentzsch, M.; Tanner, W. Protein-O-glycosylation in yeast: protein-specific mannosyltransferases (1997), Glycobiology, 7, 481-486.
[Doucey 1998] Doucey, M.A.; Hess, D.; Cacan, R.; Hofsteenge, J. Protein C-mannosylation is enzyme-catalysed and uses dolichyl-phosphate-mannose as a precursor (1998), Mol. Biol. Cell, 9, 291-300.
[Girrbach 2000] Girrbach, V.; Zeller, T.; Priesmeier, M.; Strahl-Bolsinger, S. Structure-function analysis of the dolichyl phosphate-mannose:protein O-mannosyltransferase ScPmt1p (2000), J. Biol. Chem., 275, 19288-19296.
[Hendershot 2002] Hendershot, L.L.; Aeed, P.A.; Kezdy, F.J.; Elhammer, A.P. An efficient assay for dolichyl phosphate-mannose: protein O-mannosyltransferase (2002), Anal. Biochem., 307, 273-279.
[Arroyo-Flores 2004] Arroyo-Flores, B.L.; Calvo-Mendez, C.; Flores-Carreon, A.; Lopez-Romero, E. Partial purification and characterization of a mannosyltransferase involved in O-linked mannosylation of glycoproteins in Candida albicans (2004), Antonie van Leeuwenhoek, 85, 199-207.
[Oka 2004] Oka, T.; Hamaguchi, T.; Sameshima, Y.; Goto, M.; Furukawa, K. Molecular characterization of protein O-mannosyltransferase and its involvement in cell-wall synthesis in Aspergillus nidulans (2004), Microbiology, 150, 1973-1982.
[Peltroche-Llacsahuanga 2006] Peltroche-Llacsahuanga, H.; Goyard, S.; dEnfert, C.; Prill, S.K.; Ernst, J.F. Protein O-mannosyltransferase isoforms regulate biofilm formation in Candida albicans (2006), Antimicrob. Agents Chemother., 50, 3488-3491.
[Tanaka 2005] Tanaka, N.; Fujita, Y.; Suzuki, S.; Morishita, M.; Giga-Hama, Y.; Shimoda, C.; Takegawa, K. Characterization of O-mannosyltransferase family in Schizosaccharomyces pombe (2005), Biochem. Biophys. Res. Commun., 330, 813-820.
[Olson 2007] Olson, G.M.; Fox, D.S.; Wang, P.; Alspaugh, J.A.; Buchanan, K.L. Role of protein O-mannosyltransferase Pmt4 in the morphogenesis and virulence of Cryptococcus neoformans (2007), Eukaryot. Cell, 6, 222-234.
[Lyalin 2006] Lyalin, D.; Koles, K.; Roosendaal, S.D.; Repnikova, E.; Van Wechel, L.; Panin, V.M. The twisted gene encodes Drosophila protein O-mannosyltransferase 2 and genetically interacts with the rotated abdomen gene encoding Drosophila protein O-mannosyltransferase 1 (2006), Genetics, 172, 343-353.
[Manya 2006] Manya, H.; Chiba, A.; Margolis, R.U.; Endo, T. Molecular cloning and characterization of rat Pomt1 and Pomt2 (2006), Glycobiology, 16, 863-873.
[Rouabhia 2005] Rouabhia, M.; Schaller, M.; Corbucci, C.; Vecchiarelli, A.; Prill, S.K.; Giasson, L.; Ernst, J.F. Virulence of the fungal pathogen Candida albicans requires the five isoforms of protein mannosyltransferases (2005), Infect. Immun., 73, 4571-4580.
[Manya 2007] Manya, H.; Suzuki, T.; Akasaka-Manya, K.; Ishida, H.K.; Mizuno, M.; Suzuki, Y.; Inazu, T.; Dohmae, N.; Endo, T. Regulation of mammalian protein O-mannosylation: Preferential amino acid sequence for O-mannose modification (2007), J. Biol. Chem., 282, 20200-20206.
[Oka 2005] Oka, T.; Sameshima, Y.; Koga, T.; Kim, H.; Goto, M.; Furukawa, K. Protein O-mannosyltransferase A of Aspergillus awamori is involved in O-mannosylation of glucoamylase I (2005), Microbiology, 151, 3657-3667.
[Prill 2005] Prill, S.K.; Klinkert, B.; Timpel, C.; Gale, C.A.; Schroeppel, K.; Ernst, J.F. PMT family of Candida albicans: five protein mannosyltransferase isoforms affect growth, morphogenesis and antifungal resistance (2005), Mol. Microbiol., 55, 546-560.
[Willer 2005] Willer, T.; Brandl, M.; Sipiczki, M.; Strahl, S. Protein O-mannosylation is crucial for cell wall integrity, septation and viability in fission yeast (2005), Mol. Microbiol., 57, 156-170.
[Agaphonov 2005] Agaphonov, M.O.; Sokolov, S.S.; Romanova, N.V.; Sohn, J.H.; Kim, S.Y.; Kalebina, T.S.; Choi, E.S.; Ter-Avanesyan, M.D. Mutation of the protein-O-mannosyltransferase enhances secretion of the human urokinase-type plasminogen activator in Hansenula polymorpha (2005), Yeast, 22, 1037-1047.
[Gorka-Niec 2008] Gorka-Niec, W.; Pniewski, M.; Kania, A.; Perlinska-Lenart, U.; Palamarczyk, G.; Kruszewska, J.S. Disruption of Trichoderma reesei gene encoding protein O-mannosyltransferase I results in a decrease of the enzyme activity and alteration of cell wall composition (2008), Acta Biochim. Pol., 55, 251-259.
[Kuroda 2008] Kuroda, K.; Kobayashi, K.; Kitagawa, Y.; Nakagawa, T.; Tsumura, H.; Komeda, T.; Shinmi, D.; Mori, E.; Motoki, K.; Fuju, K.; Sakai, T.; Nonaka, K.; Suzuki, T.; Ichikawa, K.; Chiba, Y.; Jigami, Y. Efficient antibody production upon suppression of O mannosylation in the yeast Ogataea minuta (2008), Appl. Environ. Microbiol., 74, 446-453.
[Lengeler 2008] Lengeler, K.B.; Tielker, D.; Ernst, J.F. Protein-O-mannosyltransferases in virulence and development (2008), Cell. Mol. Life Sci., 65, 528-544.
[Zhou 2007] Zhou, H.; Hu, H.; Zhang, L.; Li, R.; Ouyang, H.; Ming, J.; Jin, C. O-Mannosyltransferase 1 in Aspergillus fumigatus (AfPmt1p) is crucial for cell wall integrity and conidium morphology, especially at an elevated temperature (2007), Eukaryot. Cell, 6, 2260-2268.
[Lommel 2008] Lommel, M.; Willer, T.; Strahl, S. POMT2, a key enzyme in Walker-Warburg syndrome: somatic sPOMT2, but not testis-specific tPOMT2, is crucial for mannosyltransferase activity in vivo (2008), Glycobiology, 18, 615-625.
[Haines 2007] Haines, N.; Seabrooke, S.; Stewart, B.A. Dystroglycan and protein O-mannosyltransferases 1 and 2 are required to maintain integrity of Drosophila larval muscles (2007), Mol. Biol. Cell, 18, 4721-4730.
[Manya 2008] Manya, H.; Bouchet, C.; Yanagisawa, A.; Vuillaumier-Barrot, S.; Quijano-Roy, S.; Suzuki, Y.; Maugenre, S.; Richard, P.; Inazu, T.; Merlini, L.; Romero, N.B.; Leturcq, F.; Bezier, I.; Topaloglu, H.; Estournet, B.; Seta, N.; Endo, T.; Guicheney, P. Protein O-mannosyltransferase activities in lymphoblasts from patients with alpha-dystroglycanopathies (2008), Neuromuscul. Disord., 18, 45-51.
[Messina 2008] Messina, S.; Mora, M.; Pegoraro, E.; Pini, A.; Mongini, T.; DAmico, A.; Pane, M.; Aiello, C.; Bruno, C.; Biancheri, R.; Berardinelli, A.; Boito, C.; Farina, L.; Morandi, L.; Moroni, I.; Pezzani, R.; Pichiecchio, A.; Ricci, E.; Ruggieri, A.; Saredi, S.; Scuderi, C.; Tessa, A.; Toscano, A.; Tortorella G; Trevisan C.P.; Uggetti C.; Santorelli F.M.; Bertini E.; Mercuri E. POMT1 and POMT2 mutations in CMD patients: a multicentric Italian study (2008), Neuromuscul. Disord., 18, 565-571.
[Snoei 2009] Snoei, J.; Urbach, H.; Engels, G.; Fassunke, J.; von Lehe, M.; Becker, A.J.; Majores, M. Genetic alterations of protein-o-mannosyltransferase-1 in glioneuronal and glial brain tumors with subarachnoid spread (2009), Neuropathology, 29, 116-124.
[Goto 2009] Goto, M.; Harada, Y.; Oka, T.; Matsumoto, S.; Takegawa, K.; Furukawa, K. Protein O-mannosyltransferases B and C support hyphal development and differentiation in Aspergillus nidulans (2009), Eukaryot. Cell, 8, 1465-1474.
[Kriangkripipat 2009] Kriangkripipat, T.; Momany, M. Aspergillus nidulans protein O-mannosyltransferases play roles in cell wall integrity and developmental patterning (2009), Eukaryot. Cell, 8, 1475-1485.
[Nakamura 2010] Nakamura, N.; Stalnaker, S.H.; Lyalin, D.; Lavrova, O.; Wells, L.; Panin, V.M. Drosophila Dystroglycan is a target of O-mannosyltransferase activity of two protein O-mannosyltransferases, Rotated Abdomen and Twisted (2010), Glycobiology, 20, 381-394.
[Manya 2009] Manya, H.; Akasaka-Manya, K.; Nakajima, A.; Kawakita, M.; Endo, T. Role of N-glycans in maintaining the activity of protein O-mannosyltransferases POMT1 and POMT2 (2009), J. Biochem., 147, 337-344.
[Lommel 2010a] Lommel, M.; Cirak, S.; Willer, T.; Hermann, R.; Uyanik, G.; van Bokhoven, H.; Koerner, C.; Voit, T.; Bari?, I.; Hehr, U.; Strahl, S. Correlation of enzyme activity and clinical phenotype in POMT1-associated dystroglycanopathies (2010), Neurology, 74, 157-164.
[Fernandez-Alvarez 2009] Fernandez-Alvarez, A.; Elias-Villalobos, A.; Ibeas, J.I. The O-mannosyltransferase PMT4 is essential for normal appressorium formation and penetration in Ustilago maydis (2009), Plant Cell, 21, 3397-3412.
[Fernandez-Alvarez 2010] Fernandez-Alvarez, A.; Elias-Villalobos, A.; Ibeas, J.I. The requirement for protein O-mannosylation for Ustilago maydis virulence seems to be linked to intrinsic aspects of the infection process rather than an altered plant response (2010), Plant Signal. Behav., 5, 412-4.
[Willger 2009] Willger, S.D.; Ernst, J.F.; Alspaugh, J.A.; Lengeler, K.B. Characterization of the PMT gene family in Cryptococcus neoformans (2009), PLoS ONE, 4, e6321.
[Akasaka-Manya 2011] Akasaka-Manya, K.; Manya, H.; Hayashi, M.; Endo, T. Different roles of the two components of human protein O-mannosyltransferase, POMT1 and POMT2 (2011), Biochem. Biophys. Res. Commun., 411, 721-725.
[Lommel 2011] Lommel, M.; Schott, A.; Jank, T.; Hofmann, V.; Strahl, S. A conserved acidic motif is crucial for enzymatic activity of protein O-mannosyltransferases (2011), J. Biol. Chem., 286, 39768-39775.
[Goder 2011] Goder, V.; Melero, A. Protein O-mannosyltransferases participate in ER protein quality control (2011), J. Cell Sci., 124, 144-153.
[Lommel 2010b] Lommel, M.; Willer, T.; Cruces, J.; Strahl, S. POMT1 is essential for protein O-mannosylation in mammals (2010), Methods Enzymol., 479, 323-342.
[Loibl 2013] Loibl, M.; Strahl, S. Photoaffinity labeling of protein O-mannosyltransferases of the PMT1/PMT2 subfamily (2013), Methods Mol. Biol., 1022, 107-117.
[Nett 2013] Nett, J.H.; Cook, W.J.; Chen, M.T.; Davidson, R.C.; Bobrowicz, P.; Kett, W.; Brevnova, E.; Potgieter, T.I.; Mellon, M.T.; Prinz, B.; Choi, B.K.; Zha, D.; Burnina, I.; Bukowski, J.T.; Du, M.; Wildt, S.; Hamilton, S.R. Characterization of the Pichia pastoris protein-O-mannosyltransferase gene family (2013), PLoS ONE, 8, e68325.
[He 2017] He, Z.; Luo, L.; Keyhani, N.O.; Yu, X.; Ying, S.; Zhang, Y. The C-terminal MIR-containing region in the Pmt1 O-mannosyltransferase restrains sporulation and is dispensable for virulence in Beauveria bassiana (2017), Appl. Microbiol. Biotechnol., 101, 1143-1161 .